Organism: Arabidopsis thaliana
Source: AraCyc 15.0

Reactions in order:
1. H+ + L-serine => ethanolamine + CO2 (EC 4.1.1)
   enzyme: serine decarboxylase, encoded by AT1G43710.1; Km L-serine 12000 µM; evidence: experimental, PMID 11461929. Note: The putative serine decarboxylase (AtSDC) cDNA from Arabidopsis thaliana was isolated by searching for sequence homologues to other amino acid decarboxylases in GenBank and characterized by expression in E. coli. The function of the recombinant protein was verified by complementation of a yeast mutant that lacks phosphatidylserine decarboxylase activity and depends on ethanolamine for phospholipid biosynthesis. The protein restored the wild-type content of phophatidylethanolamine, proving that the recombinant enzyme catalyzed the decarboxylation of serine to ethanolamine, which was subsequently incorporated into phospholipids via the Kennedy pathway bypassing the blocked phosphatidylserine carboxylase. The serine decarboxylase was soluble and its activity was highly dependent on pyridoxal 5'-phosphate (PLP), which clearly distinguish this protein from phosphatidylserine carboxylase, which is a membrane protein that requires a pyrovoyl cofactor [PMID 11461929]. The protein is presumably a tetramer with a native molecular weight of 210 kDa.
2. ethanolamine + ATP => H+ + O-phosphoethanolamine + ADP (EC 2.7.1.82)
   enzyme: ethanolamine kinase, encoded by AT1G71697.1, AT1G74320.1, AT4G09760.1, AT2G26830.1; evidence: computational
3. H+ + O-phosphoethanolamine + CTP => CDP-ethanolamine + diphosphate (EC 2.7.7.14)
   enzyme: ethanolamine-phosphate cytidylyltransferase, encoded by AT2G38670.1; evidence: computational, experimental, PMID 17189343
4. a 1,2-diacyl-sn-glycerol + CDP-ethanolamine => an L-1-phosphatidylethanolamine + CMP + H+ (EC 2.7.8.1)
   enzyme: ethanolaminephosphotransferase, encoded by AT3G25585.2; inhibited by Ca2+, CMP; evidence: experimental. Note: The enzyme is bifunctional that utilizes CDP-choline and CDP-ethanolamine in synthesizing phosphatidylcholine and phosphatidylethanolamine, respectively. Its cholinephosphotransferase activity is greater than its ethanolaminephosphotransferase activity.
   enzyme: ethanolaminephosphotransferase, encoded by AT1G13560.1; inhibited by CMP, Ca2+; evidence: experimental. Note: The enzyme is bifunctional that utilizes CDP-choline and CDP-ethanolamine in synthesizing phosphatidylcholine and phosphatidylethanolamine, respectively. Its cholinephosphotransferase activity is greater than its ethanolaminephosphotransferase activity.
   enzyme: ethanolaminephosphotransferase, encoded by AT3G25585.1; evidence: computational

Genes (8): EMB1075, CK1, AT1G74320, AT4G09760, emb1187, PECT1, AAPT2, AAPT1

This is the pathway phosphatidylethanolamine biosynthesis II

Identifier: PWY4FS-6
Synonyms: Kennedy pathway
Pathway class: Phosphatidylethanolamine Biosynthesis
Evidence: experimental
References: PMID 17449644

Summary:
Phospholipids are the major structural components of biological membranes in plants, animals, and yeasts. In plants, phospholipids predominate extra-chloroplast membranes including the plasma membrane, mitochondria membrane, endoplasmic reticulum, and microsomal membrane, with phosphatidylcholine and phosphatidylethanolamine being the major constituents. Phospholipids are mostly synthesized in the endoplasmic reticulum membrane. Once synthesized, they are transported to other phospholipid containing membranes.

There are at least three different pathways contribute to phosphatidylserine biosynthesis, the decarboxylation pathway (phosphatidylethanolamine biosynthesis I), the phosphoethanolamine transfer pathway (depicted here), and the base (head group) exchange reaction (an L-1-phosphatidylethanolamine + L-serine <=> a 3-O-sn-phosphatidyl-L-serine + ethanolamine). The phosphoethanolamine transfer pathway (this one) is believed to be the major pathway in phosphatidylserine biosynthesis.
